Guanfacine Drug Metabolism Action Pathway (PW145116)

Organism: Homo sapiens
Category: Drug Action

Compounds and other labels in the diagram
Guanfacine